HOXB7: pathway-derived functional interactions
Reactome functional interaction network. Organism: Homo sapiens.

- HOXB7 acts on [expression control] FGF13, FGF2, NUDT6.
- HOXB7 is acted on by [expression control] CTBP2, CTCF, NFE2, SP1, SP3, TCF12, USF1, USF2.